Each ELOVL protein exhibits a characteristic substrate specificity
ELOVL1 production of C24 acyl-CoAs is linked to C24 sphingolipid synthesis. Yusuke Ohno, et al. Proc Natl Acad Sci U S A. 2010 Oct 26;107(43):18439-18444. PMC2973002, F1

Each ELOVL protein exhibits a characteristic substrate specificity. HEK 293T cells were transfected with a vector (pCE-puro 3xFLAG-1) or a plasmid encoding the indicated 3xFLAG-tagged human ELOVL protein. (A) Total membrane proteins (0.1 μg protein) prepared from the transfected cells were treated with Endo H, separated by SDS-PAGE, and detected by immunoblotting with anti-FLAG antibodies. (B) Total membrane proteins (20 μg protein) were incubated with the indicated acyl-CoA (50 μM) and 0.075 μCi [14C]malonyl-CoA for 30 min at 37 °C. After termination of the reactions, lipids were saponified, acidified, extracted, and separated by normal-phase TLC, followed by detection and quantification by a bioimaging analyzer BAS-2500. Values presented are FA levels and represent the mean ± SD from three independent experiments. Statistically significant differences compared to vector transfected cells are indicated (*p < 0.05, **p < 0.01; t test). (C) Total membrane proteins (20 μg protein) were incubated with C18:0- or C20:0-CoA (20 μM) and 100 μM (0.075 μCi) [14C]malonyl-CoA for 30 min at 37 °C. After termination of the reactions, lipids were subjected to methanolysis, extraction, separation by reverse-phase TLC, and detection by BAS-2500. (D) VLCFA elongation pathways found in mammals and the ELOVLs proposed to be involved in each pathway are illustrated. The numbers located on the left side of the arrows indicate the ELOVL protein (ELOVL1–7). Parentheses exhibit weak activities of those enzymes in the indicated reactions. SFA, saturated FA; MUFA, monounsaturated FA.
